carboxypeptidase G2 precursor (cpg2, PA2787)

Organism: Pseudomonas aeruginosa PAO1
General function: metabolic process, folic acid catabolic process
Specific function: carboxypeptidase activity

Gene Ontology
Function: carboxypeptidase activity
Process: metabolic process; folic acid catabolic process